Relations of Homo sapiens RBM24 in Comparative Toxicogenomics Database, through Pathway Commons
This database curates links between chemicals and genes. Its gene-to-gene pairs are inferred by rule, often only because both genes are linked to the same chemical, so the cited papers may not show a direct effect.

RBM24 has its expression controlled by NOG [PMID 27188386]; TGFB1 [PMID 30165855].
RBM24 has its state changed by AQP7 [PMID 11972053, 32406909]; AQP9 [PMID 11972053, 19341753, 32406909]; AS3MT [PMID 28537708, 32406909]; CTSL [PMID 23968587, 32406909]; GSTO1 [PMID 16930657, 32406909]; PNP [PMID 12928150, 19248796, 32406909]; SLCO1B1 [PMID 16479312, 32406909].
RBM24 is affected by 17alpha-ethynylestradiol [PMID 18936297, 20170705, 23129252]; 17beta-estradiol [PMID 20106945, 30165855, 31614463, 36828454]; 2,3,7,8-tetrachlorodibenzodioxine [PMID 21215274, 21632981, 32109520]; 3',5'-cyclic UMP; 3-methylcholanthrene [PMID 20348232]; Copper [PMID 20971185]; N(alpha)-methyl-L-tryptophan [PMID 31054353]; N-methyl-4-phenylpyridinium [PMID 24810058]; Resveratrol [PMID 19167446]; Silver [PMID 26014281]; afimoxifene [PMID 21233418]; aflatoxin B1 [PMID 20106945, 21641981, 27153756]; all-trans-retinoic acid [PMID 21934132]; aristolochic acid A [PMID 33212167]; arsenite(3-) [PMID 32406909]; azathioprine [PMID 22623647]; benzo[a]pyrene [PMID 20106945, 21632981, 21871943, 22316170, 27901495]; benzo[a]pyrene diol epoxide I [PMID 20382639]; bisphenol A [PMID 20170705, 25181051, 29275510, 30903817]; calcitriol [PMID 26485663]; cisplatin [PMID 27392435]; copper(II) sulfate [PMID 19549813]; coumestrol [PMID 19167446]; cyclosporin A [PMID 20106945, 21632981, 25562108]; diethylstilbestrol [PMID 19371625].
RBM24 is affected by dorsomorphin [PMID 27188386]; entinostat [PMID 26272509, 27188386]; estrogen [PMID 21233418]; irinotecan [PMID 18927307]; iron dichloride [PMID 35984750]; melphalan [PMID 22363485]; methylisothiazolinone [PMID 31629900]; nickel atom [PMID 24768652, 25583101]; nickel sulfate [PMID 22714537]; panobinostat [PMID 26272509, 27188386]; phenobarbital [PMID 19159669]; phenylmercury acetate [PMID 26272509, 27188386]; propanal [PMID 26079696]; quercetin [PMID 21632981]; quinolin-8-ol [PMID 21632981]; silicon dioxide [PMID 23806026]; sodium arsenite [PMID 34032870]; temozolomide [PMID 31758290]; trichostatin A [PMID 24935251, 26272509, 26705709, 27188386]; triclosan [PMID 30510588]; urethane [PMID 28818685]; valproic acid [PMID 23179753, 24383497, 24935251, 25979313, 26272509, 26705709 and 3 more]; zearalenone [PMID 19371625].
RBM24 is in a complex with AHR; G3BP1.